NEUROG2
Organism: Homo sapiens
Identifier: Q9H2A3
Protein name: Neurogenin-2

Regulation collected from pathway and interaction resources:
- HES1 (Transcription factor HES-1) represses transcription of NEUROG2 [ExTRI, GEREDB, SIGNOR; PMID 19466597, 21169561, 21931278, 30030829]
- PAX3 (Paired box protein Pax-3) induces transcription of NEUROG2 [ExTRI, Pavlidis2021; PMID 18308300, 20833714, 21169561]
- PAX6 (Paired box protein Pax-6) induces transcription of NEUROG2 [ExTRI, GEREDB, Pavlidis2021, ReMap, DoRothEA confidence D; PMID 12783797, 16237179, 26138486]
- FOXA1 (Hepatocyte nuclear factor 3-alpha) induces transcription of NEUROG2 [GEREDB, Pavlidis2021; PMID 17596284, 25804738]
- FOXA2 (Hepatocyte nuclear factor 3-beta) induces transcription of NEUROG2 [GEREDB, Pavlidis2021; PMID 17596284, 25804738]
- AR (Androgen receptor) regulates transcription of NEUROG2 [HTRIdb; PMID 20610535]
- CTNNB1 (Catenin beta-1) induces transcription of NEUROG2 [Pavlidis2021; PMID 15031118]
- FEZF1 (Fez family zinc finger protein 1) induces transcription of NEUROG2 [Pavlidis2021; PMID 20431123]
- HES5 (Transcription factor HES-5) represses transcription of NEUROG2 [SIGNOR; PMID 30030829]
- HEYL (Hairy/enhancer-of-split related with YRPW motif-like protein) induces transcription of NEUROG2 [NTNU.Curated; PMID 21259317]
- NEUROG3 (Neurogenin-3) represses transcription of NEUROG2 [GEREDB, SIGNOR; PMID 19028584]
- OTX2 (Homeobox protein OTX2) induces transcription of NEUROG2 [Pavlidis2021; PMID 25804738]
- SOX2 (Transcription factor SOX-2) induces transcription of NEUROG2 [Pavlidis2021; PMID 25825708]
- UNCX (Homeobox protein unc-4 homolog) induces transcription of NEUROG2 [Pavlidis2021; PMID 23217170]
- ZBTB18 (Zinc finger and BTB domain-containing protein 18) represses transcription of NEUROG2 [Pavlidis2021; PMID 23395638]

Intercellular roles and location: intracellular
SIGNOR pathways: Retinoic acid Signaling